# Drug toxicity
Organism: Homo sapiens
Source: DisGeNet, disease

Members (80):
1. ABCB1, ABCC1, ABCC12, ABCC2, ABCC4, ABCG2, ACHE, ADORA1, ADORA2A, AFM, AHSG, ALB, AMBP, ARID5B, ATIC, B2M, BCHE, C3, CES2, CLU, COMMD1, CP, CSF2, CSF3, CST3, CYP1A2, CYP2C8, CYP2C9, CYP2D6, CYP2E1, DHFR, EPHX2, FGA, GC, GSTA1, HAVCR1, HLA-B, HLA-C, HMGB1, HMOX1, HOMER1, HP, HPX, HSPB6, HTR2B, IGF1, IGFBP1, IL3, KITLG, LCN2
2. MTHFR, MTR, MTRR, NAT1, NAT2, NFE2L2, ORM1, PLG, PLK2, PPARA, PTGS2, REN, SERPINA1, SHMT1, SLC19A1, SLC34A2, SLCO1B1, SLCO2A1, SOD1, SPP1, TCN2, TF, THBD, TLR1, TLR2, TOP1, TTR, TYMS, UGT1A1, VKORC1